MMP20: innate immunity interactions
Curated in InnateDB. Organism: Homo sapiens.

DSPP interacts with MMP20 (physical association; DSPP dna). anti bait coimmunoprecipitation, squamous epithelial cell, head and neck squamous cell carcinoma cell line, PMID 25666817
DSPP interacts with MMP20 (physical association; DSPP dna). chromatin immunoprecipitation assay, oral cancer cell line, PMID 25666817
MMP20 interacts with DSPP (physical association; DSPP dna). chromatin immunoprecipitation assay, oral cancer cell line, PMID 25666817